Reaction: NAD(P) (MNXM137) + 2 mycothiol (MNXM726899) = NAD(P)H (MNXM162231) + mycothione (MNXM732149)
Not balanced or not checked.

The same reaction in each source database:
- MetaCyc: 2 mycothiol + NAD(P)+ <= mycothione + NAD(P)H + H+
- ModelSEED: 2 Mycothiol + NAD-P-OR-NOP = H+ + Mycothione + NADH-P-OR-NOP

Names: mycothiol-disulfide reductase; 1.8.1.15-RXN.c; mycothiol:NAD(P)+ oxidoreductase; mycothione reductase
EC numbers: 1.8.1.15 (mycothione reductase)
Source identifiers: MetaCyc 1.8.1.15-RXN, ModelSEED rxn17268
MetaNetX MNXR115000
